Gpnmb (MGI:MGI:1934765)
GO-CAM causal activity model. Organism: Mus musculus.

Annotated activities:
- Gpnmb has heparin binding [direct assay: PMID 11114299]
- Gpnmb has integrin binding [direct assay: PMID 11114299]
- Gpnmb acts causally upstream of or within cell adhesion [direct assay: PMID 11114299]
Other statements:
- Gpnmb (located in cytoplasmic vesicle) [direct assay: PMID 12638126]
- Gpnmb (located in plasma membrane) [direct assay: PMID 11114299]